Text mining of the figure suggests these Homo sapiens genes: TH, DDC, DBH

Caption: Main metabolic pathway of catecholamine biosynthesis. The pathway begins with the hydroxylation of tyrosine to L-3,4- dihydroxyphenylalanine (DOPA), which is catalyzed by tyrosine hydroxylase (TH). DOPA decarboxylase (DDC) converts DOPA to dopamine (DA); then, the synthesis of norepinephrine (NE) from dopamine is catalyzed by dopamine B-hydroxylase (DBH). Norepinephrine is then metabolized by monoamine oxidase (MAO) into Norepinephrine aldehyde which is converted by Aldehyde reductase into DOPEG that is finally excreted in the urine
Paper: Plastic sex-trait modulation by differential gene expression according to social environment in male red deer. Camilla Broggini, et al. BMC Genomics. 2025;26(NA). PMC11837354, F1
Pathway figure: Main metabolic pathway of catecholamine biosynthesis
